cyclohexyl methylphosphonofluoridate
Cavia, Comparative Toxicogenomics Database, MeSH C053914

Cyclohexyl methylphosphonofluoridate results in decreased activity of protein:
- ACHE (PMID 19763542)

Interactions in context:
- betadex analog inhibits the reaction [cyclohexyl methylphosphonofluoridate results in decreased activity of ACHE protein] (PMID 24561299)
- N,N'-monomethylenebis(pyridiniumaldoxime) inhibits the reaction [cyclohexyl methylphosphonofluoridate results in decreased activity of ACHE protein] (PMID 20888357)
- [PON1 mutant form results in decreased susceptibility to cyclohexyl methylphosphonofluoridate] which results in increased activity of ACHE protein (PMID 24477626)
- PON1 mutant form results in decreased susceptibility to cyclohexyl methylphosphonofluoridate (PMID 24477626)
